Various short-chain fatty acids on immune cells
Microbial metabolites and their influence on the tumor microenvironment. Huanglin Duan, et al. Front Immunol. 2025;16(NA). PMC12488609, F2

Effects of various short-chain fatty acids on immune cells. SCFAs exert pleiotropic regulatory effects on immune cells: Sodium acetate activates PPARγ to mitigate macrophage inflammation, whereas high-dose acetate suppresses macrophage glycolysis and immune responses by impacting HIF-1α activation and protein acetylation. Butyrate upregulates Glut1 to modulate Th1 cell metabolism, promoting GzmB expression; it also enhances CD8+ T cell memory potential and regulates iTreg cell differentiation via metabolic pathways. Furthermore, butyrate activates GPCRs or inhibits class I HDACs, thereby modulating dendritic cell inflammatory responses and regulating CD8+ T cell activation, proliferation, and antitumor efficacy. Valerate enhances IL-10 secretion by Breg cells and modulates Th17 cell function through regulation of glycolytic enzymes and the AKT/mTOR signaling pathway. (SCFAs, Short-chain fatty acids; PPARγ, peroxisome proliferator-activated receptor γ; GzmB, Granzyme B; iTreg, inducible T regulatory; GPCRs, G protein-coupled receptors; HDACs, histone deacetylases; IL-10, interleukin-10; Breg, regulatory B)

Candidate Homo sapiens genes, from OCR of the figure and alias matching: TNF, HOPX, MTOR, CD4, GZMB, ACSS2
